Regulation of osteoclast differentiation enabled by mafbb Drer
GO-CAM causal activity model. Organism: Danio rerio.
Gene products: mafbb

Activities:
1. activity of mafbb [PMID 33806930]
   is causally upstream of or within cartilage development [PMID 33806930]
2. activity of mafbb [PMID 33806930]
   is causally upstream of or within bone development [PMID 33806930]
3. activity of mafbb [PMID 33806930]
   is causally upstream of or within regulation of osteoclast differentiation [PMID 33806930]
4. activity of mafbb [PMID 33806930]
   is causally upstream of or within regulation of macrophage differentiation [PMID 33806930]
Other statements:
- cartilage development
- mafbb
- molecular_function
- regulation of osteoclast differentiation